Pathway figure: Influenza viral suppression of the host immune response by upregulating cellular proteins
Paper: Positive Regulation of Cellular Proteins by Influenza Virus for Productive Infection. Jiayu Cong, et al. Int J Mol Sci. 2025 Apr;26(8). PMC12027300, F2
Possible Homo sapiens genes, matched automatically to the figure's text: IFNAR2, IFNAR1, IFNLR1, JAK1, TYK2, HLA-C, HLA-G, HLA-B, HLA-E, SOCS1, ERAP1, MAVS, SOCS3, STAT1, STAT2, RUNX1, NDRG1, IRF3, IRF7, HDAC1, SPHK2, TET3, EGFR

Caption: Schematic representation of the influenza viral suppression of the host immune response by upregulating cellular proteins. During influenza virus infection, RIG-I is primarily activated by the recognition of viral RNA (vRNA). The downstream adaptor, mitochondria-anchored protein MAVS, is then engaged, followed by the recruitment of IκB kinase ε (IKKε) and TANK-binding kinase 1 (TBK1), both of which are able to activate interferon regulatory factor (IRF) 3 and IRF7 by phosphorylation. Phosphorylated IRF3/7 then enters the nucleus, driving the production of IFN-β and variant IFN-α. After being secreted, IFN-I binds to the cognate receptor (IFNAR) and activates the JAK-STAT signaling pathway, involving the Janus kinase (JAK) family and the transcription factors STAT1/2. Phosphorylated STAT1 and STAT2 form a complex, leading to the induction of hundreds of ISGs that limit influenza viral replication. RIG-I signaling can also activate NF-κB, promoting the expression of a series of genes. Besides type I IFNs, there is type III IFN (IFN-λ) signaling, which is also proven to display antiviral activity by inducing the expression of type III IFN-stimulated genes. Influenza virus is reported to increase the expression of a batch of cellular proteins (orange) which regulate the NK cell and interferon-mediated innate immune response in many ways (red arrows and suppression symbols)
